Glycan: (Glc)2 (GlcNAc)2 (Man)9
KEGG glycan G11940

Properties
- Mass: 2208
- Composition: (Glc)2 (GlcNAc)2 (Man)9
